Cyclic AMP (cAMP) Phosphodiesterase, CpdA (cpdA, PA4969); also called icc

Organism: Pseudomonas aeruginosa PAO1
Location: Cytoplasmic
Specific function: 3',5'-cyclic-AMP phosphodiesterase activity, hydrolase activity

Gene Ontology
Function: 3',5'-cyclic-AMP phosphodiesterase activity; hydrolase activity